SPERT: innate immunity interactions
Curated in InnateDB. Organism: Homo sapiens.

- SPERT interacts with ACTN1 (physical association). two hybrid, PMID 25416956